Atypical Cadherin FAT1 Limits Mitochondrial Respiration and Proliferation of Vascular Smooth Muscle Cells
The Atypical Cadherin FAT1 Limits Mitochondrial Respiration and Proliferation of Vascular Smooth Muscle Cells. Dario F. Riascos-Bernal, et al. Front Cardiovasc Med. 2022;9:905717. PMC9130956, F1

FAT1 is a transmembrane protein that undergoes complex processing. (A) FAT1 structure showing its large extracellular domain (ECD) bearing 34 cadherin repeats, 5 EGF-like motifs, and one laminin A-G motif. FAT1 also has a single transmembrane spanning domain and an intracellular domain (ICD). EGF, epidermal growth factor. (B) In vascular SMCs the FAT1 ICD has been found in mitochondria and nuclei, suggesting that FAT1 undergoes proteolytic processing that releases the ICD. Studies of FAT1 in cancer biology propose two processing pathways: classical (left panel) and alternative (right panel). The classical pathway involves three sequential proteolytic events: 1) furin-mediated cleavage that occurs in the secretory pathway and results in expression of a heterodimer on the membrane, 2) a disintegrin and metalloproteinase (ADAM)-mediated cleavage of the ECD that results in ectodomain shedding, and 3) a γ-secretase complex-mediated cleavage in the transmembrane region that releases the ICD. In the alternative pathway, intact full-length FAT1 is expressed on the plasma membrane and cleaved in its extracellular domain by an unknown protease. Proteolytic processing has not been formally studied in vascular SMCs, thus whether FAT1 follows classical or alternative proteolytic processing (or both), and the identity of the proteolytic enzymes involved (E1, E2, E3, and E4) remain unknown. Whether FAT1 cleavage is regulated by ligand binding is also an open question (see also refs (, ).

Automatic matches of the figure's words to Homo sapiens gene names (unchecked): FAT1, ECD, EGF
